imidacloprid (part 1 of 4)
Rattus norvegicus, Comparative Toxicogenomics Database, MeSH C082359

Imidacloprid results in increased expression of mRNA:
- Cacna1h, Ccdc81, Celf6, Crb3, F2rl2, Galnt7, Htr2c, Magel2, Mybpc2, Oasl, Rbfox2, Slc2a3, Tacr3, Tada2b, Txk (PMID 27782041)
- Aif1, Chat, Gfap, Gpx4, Il4, Mt1a, Mt2, Nfkb1, Ntrk2, Ptgs2, Vldlr (PMID 39002876)
- Il1b, Il6, Tnf (PMID 35398170)
- Bax, Casp3 (PMID 34171690)
- Cyp2e1, Cyp4f18 (PMID 37632782)
- Hmox1, Mapk8 (PMID 34993831)
- Chrm1 (PMID 26568164)
- Ctnnd1 (PMID 27792329)
- Ogg1 (PMID 27914857)
- Slc2a2 (PMID 28850943)
- Th (PMID 29246838)

Imidacloprid results in decreased expression of mRNA:
- Ampd1, Cacng1, Cyp17a1, Hao1, Hjv, Hspb7, Itpripl1, Klk1, Krt5, Mb, Mypn, Ndufaf2, Neurog3, Tnni2, Unc45b (PMID 27782041)
- Bcl2l1, Chrnb2, Dpysl3, Gpx1, Nes, Pcna, Tubb3 (PMID 39002876)
- Bcl2, Cyp11a1, Cyp19a1, Hsd17b3, Star (PMID 34171690)
- Cldn1, Gja1, Tjp1, Vcl (PMID 27792329)
- Hsd3b2, Nr5a1 (PMID 27914857)
- Il10 (PMID 35398170)
- Keap1 (PMID 34993831)
- Slc2a4 (PMID 28850943)

Imidacloprid results in increased expression of protein:
- Ache, Mpo, Rela (PMID 37648049)
- Casp3, Fshb, Lhb (PMID 34171690)
- Chrm2, Gfap (PMID 18080902)
- Gpt, Tnf (PMID 34993831)
- Pnmt, Th (PMID 29246838)
- Bax (PMID 27914857)

Imidacloprid results in decreased expression of protein:
- Ins1, Slc2a4 (PMID 28850943)
- Alb (PMID 34993831)
- Cat (PMID 35398170)
- Pcna (PMID 34171690)

Imidacloprid results in decreased activity of protein:
- Ache (PMID 39002876)
- Cat (PMID 20686345)
- Gsr (PMID 30033815)
- Lyz2 (PMID 35398170)

Imidacloprid affects the expression of mRNA:
- Hmox1, Il6, Nfe2l2, Tgfb1 (PMID 39002876)

Imidacloprid results in increased activity of protein:
- Ache, Bche (PMID 18080902)
- Gpt (PMID 30033815)

Interactions in context:
- [azoxystrobin co-treated with 2-chloro-N-(4-chlorobiphenyl-2-yl)nicotinamide co-treated with Chlorpyrifos co-treated with Glyphosate co-treated with imidacloprid co-treated with Thiabendazole] results in increased methylation of 1700012B07RIKL gene (PMID 33854195)
- [azoxystrobin co-treated with 2-chloro-N-(4-chlorobiphenyl-2-yl)nicotinamide co-treated with Chlorpyrifos co-treated with Glyphosate co-treated with imidacloprid co-treated with Thiabendazole] results in increased methylation of ACOT2 gene (PMID 33854195)
- [azoxystrobin co-treated with 2-chloro-N-(4-chlorobiphenyl-2-yl)nicotinamide co-treated with Chlorpyrifos co-treated with Glyphosate co-treated with imidacloprid co-treated with Thiabendazole] results in decreased expression of ACOT4 mRNA (PMID 33854195)
- [azoxystrobin co-treated with 2-chloro-N-(4-chlorobiphenyl-2-yl)nicotinamide co-treated with Chlorpyrifos co-treated with Glyphosate co-treated with imidacloprid co-treated with Thiabendazole] results in decreased expression of ACY1 mRNA (PMID 33854195)
- [azoxystrobin co-treated with 2-chloro-N-(4-chlorobiphenyl-2-yl)nicotinamide co-treated with Chlorpyrifos co-treated with Glyphosate co-treated with imidacloprid co-treated with Thiabendazole] results in increased methylation of ADAM15 gene (PMID 33854195)
- [azoxystrobin co-treated with 2-chloro-N-(4-chlorobiphenyl-2-yl)nicotinamide co-treated with Chlorpyrifos co-treated with Glyphosate co-treated with imidacloprid co-treated with Thiabendazole] results in increased methylation of ADAMTSL3 gene (PMID 33854195)
- [azoxystrobin co-treated with 2-chloro-N-(4-chlorobiphenyl-2-yl)nicotinamide co-treated with Chlorpyrifos co-treated with Glyphosate co-treated with imidacloprid co-treated with Thiabendazole] results in increased expression of ADCY6 mRNA (PMID 33854195)
- [azoxystrobin co-treated with 2-chloro-N-(4-chlorobiphenyl-2-yl)nicotinamide co-treated with Chlorpyrifos co-treated with Glyphosate co-treated with imidacloprid co-treated with Thiabendazole] results in decreased expression of ADRM1 mRNA (PMID 33854195)
- [azoxystrobin co-treated with 2-chloro-N-(4-chlorobiphenyl-2-yl)nicotinamide co-treated with Chlorpyrifos co-treated with Glyphosate co-treated with imidacloprid co-treated with Thiabendazole] results in decreased expression of AFP mRNA (PMID 33854195)
- [azoxystrobin co-treated with 2-chloro-N-(4-chlorobiphenyl-2-yl)nicotinamide co-treated with Chlorpyrifos co-treated with Glyphosate co-treated with imidacloprid co-treated with Thiabendazole] results in decreased expression of AGT mRNA (PMID 33854195)
- [azoxystrobin co-treated with 2-chloro-N-(4-chlorobiphenyl-2-yl)nicotinamide co-treated with Chlorpyrifos co-treated with Glyphosate co-treated with imidacloprid co-treated with Thiabendazole] results in decreased methylation of AIG1 gene (PMID 33854195)
- [azoxystrobin co-treated with 2-chloro-N-(4-chlorobiphenyl-2-yl)nicotinamide co-treated with Chlorpyrifos co-treated with Glyphosate co-treated with imidacloprid co-treated with Thiabendazole] results in increased expression of AKAP8 mRNA (PMID 33854195)
- [azoxystrobin co-treated with 2-chloro-N-(4-chlorobiphenyl-2-yl)nicotinamide co-treated with Chlorpyrifos co-treated with Glyphosate co-treated with imidacloprid co-treated with Thiabendazole] results in increased expression of AKAP8L mRNA (PMID 33854195)
- [imidacloprid co-treated with sodium arsenate] results in decreased expression of ALB protein (PMID 30033815)
- [azoxystrobin co-treated with 2-chloro-N-(4-chlorobiphenyl-2-yl)nicotinamide co-treated with Chlorpyrifos co-treated with Glyphosate co-treated with imidacloprid co-treated with Thiabendazole] results in decreased expression of ALDH9A1 mRNA (PMID 33854195)
- [azoxystrobin co-treated with 2-chloro-N-(4-chlorobiphenyl-2-yl)nicotinamide co-treated with Chlorpyrifos co-treated with Glyphosate co-treated with imidacloprid co-treated with Thiabendazole] results in decreased expression of ALG2 mRNA (PMID 33854195)
- [azoxystrobin co-treated with 2-chloro-N-(4-chlorobiphenyl-2-yl)nicotinamide co-treated with Chlorpyrifos co-treated with Glyphosate co-treated with imidacloprid co-treated with Thiabendazole] results in decreased expression of ANGPTL4 mRNA (PMID 33854195)
- [azoxystrobin co-treated with 2-chloro-N-(4-chlorobiphenyl-2-yl)nicotinamide co-treated with Chlorpyrifos co-treated with Glyphosate co-treated with imidacloprid co-treated with Thiabendazole] results in increased expression of ANKS3 mRNA (PMID 33854195)
- [azoxystrobin co-treated with 2-chloro-N-(4-chlorobiphenyl-2-yl)nicotinamide co-treated with Chlorpyrifos co-treated with Glyphosate co-treated with imidacloprid co-treated with Thiabendazole] results in decreased expression of ANXA11 mRNA (PMID 33854195)
- [azoxystrobin co-treated with 2-chloro-N-(4-chlorobiphenyl-2-yl)nicotinamide co-treated with Chlorpyrifos co-treated with Glyphosate co-treated with imidacloprid co-treated with Thiabendazole] results in increased expression of APLF mRNA (PMID 33854195)
- [azoxystrobin co-treated with 2-chloro-N-(4-chlorobiphenyl-2-yl)nicotinamide co-treated with Chlorpyrifos co-treated with Glyphosate co-treated with imidacloprid co-treated with Thiabendazole] results in increased expression of APOF mRNA (PMID 33854195)
- [azoxystrobin co-treated with 2-chloro-N-(4-chlorobiphenyl-2-yl)nicotinamide co-treated with Chlorpyrifos co-treated with Glyphosate co-treated with imidacloprid co-treated with Thiabendazole] results in increased expression of ARF2 mRNA (PMID 33854195)
- [azoxystrobin co-treated with 2-chloro-N-(4-chlorobiphenyl-2-yl)nicotinamide co-treated with Chlorpyrifos co-treated with Glyphosate co-treated with imidacloprid co-treated with Thiabendazole] results in decreased methylation of ARPC1A gene (PMID 33854195)
- [azoxystrobin co-treated with 2-chloro-N-(4-chlorobiphenyl-2-yl)nicotinamide co-treated with Chlorpyrifos co-treated with Glyphosate co-treated with imidacloprid co-treated with Thiabendazole] results in increased expression of ASB7 mRNA (PMID 33854195)
- [azoxystrobin co-treated with 2-chloro-N-(4-chlorobiphenyl-2-yl)nicotinamide co-treated with Chlorpyrifos co-treated with Glyphosate co-treated with imidacloprid co-treated with Thiabendazole] results in decreased expression of ASS1 mRNA (PMID 33854195)
- [azoxystrobin co-treated with 2-chloro-N-(4-chlorobiphenyl-2-yl)nicotinamide co-treated with Chlorpyrifos co-treated with Glyphosate co-treated with imidacloprid co-treated with Thiabendazole] results in increased expression of ATOSA mRNA (PMID 33854195)
- [azoxystrobin co-treated with 2-chloro-N-(4-chlorobiphenyl-2-yl)nicotinamide co-treated with Chlorpyrifos co-treated with Glyphosate co-treated with imidacloprid co-treated with Thiabendazole] results in decreased expression of ATP5MC1 mRNA (PMID 33854195)
- [azoxystrobin co-treated with 2-chloro-N-(4-chlorobiphenyl-2-yl)nicotinamide co-treated with Chlorpyrifos co-treated with Glyphosate co-treated with imidacloprid co-treated with Thiabendazole] results in decreased expression of ATP6V0D1 mRNA (PMID 33854195)
- [azoxystrobin co-treated with 2-chloro-N-(4-chlorobiphenyl-2-yl)nicotinamide co-treated with Chlorpyrifos co-treated with Glyphosate co-treated with imidacloprid co-treated with Thiabendazole] results in decreased expression of BAG3 mRNA (PMID 33854195)
- [azoxystrobin co-treated with 2-chloro-N-(4-chlorobiphenyl-2-yl)nicotinamide co-treated with Chlorpyrifos co-treated with Glyphosate co-treated with imidacloprid co-treated with Thiabendazole] results in decreased expression of BANP mRNA (PMID 33854195)
- Thymol inhibits the reaction [imidacloprid results in increased expression of BAX mRNA] (PMID 34171690)
- Thymol inhibits the reaction [imidacloprid results in decreased expression of BCL2 mRNA] (PMID 34171690)
- [azoxystrobin co-treated with 2-chloro-N-(4-chlorobiphenyl-2-yl)nicotinamide co-treated with Chlorpyrifos co-treated with Glyphosate co-treated with imidacloprid co-treated with Thiabendazole] results in increased expression of BCL9 mRNA (PMID 33854195)
- [azoxystrobin co-treated with 2-chloro-N-(4-chlorobiphenyl-2-yl)nicotinamide co-treated with Chlorpyrifos co-treated with Glyphosate co-treated with imidacloprid co-treated with Thiabendazole] results in decreased expression of BHMT mRNA (PMID 33854195)
- [azoxystrobin co-treated with 2-chloro-N-(4-chlorobiphenyl-2-yl)nicotinamide co-treated with Chlorpyrifos co-treated with Glyphosate co-treated with imidacloprid co-treated with Thiabendazole] results in decreased expression of C1QC mRNA (PMID 33854195)
- [azoxystrobin co-treated with 2-chloro-N-(4-chlorobiphenyl-2-yl)nicotinamide co-treated with Chlorpyrifos co-treated with Glyphosate co-treated with imidacloprid co-treated with Thiabendazole] results in increased expression of CAMK2G mRNA (PMID 33854195)
- [azoxystrobin co-treated with 2-chloro-N-(4-chlorobiphenyl-2-yl)nicotinamide co-treated with Chlorpyrifos co-treated with Glyphosate co-treated with imidacloprid co-treated with Thiabendazole] results in decreased expression of CAP1 mRNA (PMID 33854195)
- [azoxystrobin co-treated with 2-chloro-N-(4-chlorobiphenyl-2-yl)nicotinamide co-treated with Chlorpyrifos co-treated with Glyphosate co-treated with imidacloprid co-treated with Thiabendazole] results in increased expression of CAPS2 mRNA (PMID 33854195)
- Thymol inhibits the reaction [imidacloprid results in increased expression of CASP3 mRNA] (PMID 34171690)
- Thymol inhibits the reaction [imidacloprid results in increased expression of CASP3 protein] (PMID 34171690)
- imidacloprid promotes the reaction [sodium arsenate results in decreased activity of CAT protein] (PMID 30033815, 30456172)
- Plant Extracts inhibits the reaction [imidacloprid results in decreased expression of CAT protein] (PMID 35398170)
- sodium arsenate promotes the reaction [imidacloprid results in decreased activity of CAT protein] (PMID 30033815, 30456172)
- Thymol inhibits the reaction [imidacloprid results in decreased activity of CAT protein] (PMID 34171690)
- [azoxystrobin co-treated with 2-chloro-N-(4-chlorobiphenyl-2-yl)nicotinamide co-treated with Chlorpyrifos co-treated with Glyphosate co-treated with imidacloprid co-treated with Thiabendazole] results in decreased expression of CBS mRNA (PMID 33854195)
- [azoxystrobin co-treated with 2-chloro-N-(4-chlorobiphenyl-2-yl)nicotinamide co-treated with Chlorpyrifos co-treated with Glyphosate co-treated with imidacloprid co-treated with Thiabendazole] results in increased expression of CCDC125 mRNA (PMID 33854195)
- [azoxystrobin co-treated with 2-chloro-N-(4-chlorobiphenyl-2-yl)nicotinamide co-treated with Chlorpyrifos co-treated with Glyphosate co-treated with imidacloprid co-treated with Thiabendazole] results in increased expression of CCNL1 mRNA (PMID 33854195)
- [azoxystrobin co-treated with 2-chloro-N-(4-chlorobiphenyl-2-yl)nicotinamide co-treated with Chlorpyrifos co-treated with Glyphosate co-treated with imidacloprid co-treated with Thiabendazole] results in decreased expression of CDKN1A mRNA (PMID 33854195)
- [azoxystrobin co-treated with 2-chloro-N-(4-chlorobiphenyl-2-yl)nicotinamide co-treated with Chlorpyrifos co-treated with Glyphosate co-treated with imidacloprid co-treated with Thiabendazole] results in decreased expression of CEBPD mRNA (PMID 33854195)
- [azoxystrobin co-treated with 2-chloro-N-(4-chlorobiphenyl-2-yl)nicotinamide co-treated with Chlorpyrifos co-treated with Glyphosate co-treated with imidacloprid co-treated with Thiabendazole] results in increased expression of CEP85 mRNA (PMID 33854195)
- [azoxystrobin co-treated with 2-chloro-N-(4-chlorobiphenyl-2-yl)nicotinamide co-treated with Chlorpyrifos co-treated with Glyphosate co-treated with imidacloprid co-treated with Thiabendazole] results in decreased expression of CERK mRNA (PMID 33854195)
- [azoxystrobin co-treated with 2-chloro-N-(4-chlorobiphenyl-2-yl)nicotinamide co-treated with Chlorpyrifos co-treated with Glyphosate co-treated with imidacloprid co-treated with Thiabendazole] results in decreased expression of CFB mRNA (PMID 33854195)
- [azoxystrobin co-treated with 2-chloro-N-(4-chlorobiphenyl-2-yl)nicotinamide co-treated with Chlorpyrifos co-treated with Glyphosate co-treated with imidacloprid co-treated with Thiabendazole] results in decreased expression of CFL1 mRNA (PMID 33854195)
- [azoxystrobin co-treated with 2-chloro-N-(4-chlorobiphenyl-2-yl)nicotinamide co-treated with Chlorpyrifos co-treated with Glyphosate co-treated with imidacloprid co-treated with Thiabendazole] results in decreased expression of CHCHD10 mRNA (PMID 33854195)
- [azoxystrobin co-treated with 2-chloro-N-(4-chlorobiphenyl-2-yl)nicotinamide co-treated with Chlorpyrifos co-treated with Glyphosate co-treated with imidacloprid co-treated with Thiabendazole] results in increased expression of CHEK2 mRNA (PMID 33854195)
- imidacloprid results in increased activity of [CHRNA1 protein binds to CHRNB2 protein] (PMID 19619141)
- LYNX1 protein promotes the reaction [imidacloprid results in increased activity of [CHRNA1 protein binds to CHRNB2 protein]] (PMID 19619141)
- LYPD1 protein promotes the reaction [imidacloprid results in increased activity of [CHRNA1 protein binds to CHRNB2 protein]] (PMID 19619141)
- imidacloprid affects the activity of [CHRNA4 protein binds to CHRNA4 protein binds to CHRNA4 protein binds to CHRNB2 protein binds to CHRNB2 protein] (PMID 39800138)
- imidacloprid affects the activity of [CHRNA4 protein binds to CHRNA4 protein binds to CHRNB2 protein binds to CHRNB2 protein binds to CHRNB2 protein] (PMID 39800138)
- imidacloprid affects the activity of [CHRNA4 protein binds to CHRNB2 protein] (PMID 39800138)
- imidacloprid analog inhibits the reaction [Nicotine analog binds to [CHRNA4 protein co-treated with CHRNB2 protein]] (PMID 10377228)
- imidacloprid binds to [CHRNA4 protein co-treated with CHRNB2 protein] (PMID 10728888)
- imidacloprid inhibits the reaction [Acetylcholine results in increased activity of [CHRNA4 protein binds to CHRNA4 protein binds to CHRNA4 protein binds to CHRNB2 protein binds to CHRNB2 protein]] (PMID 39800138)
- imidacloprid inhibits the reaction [Acetylcholine results in increased activity of [CHRNA4 protein binds to CHRNA4 protein binds to CHRNB2 protein binds to CHRNB2 protein binds to CHRNB2 protein]] (PMID 39800138)
- imidacloprid results in increased activity of [CHRNA4 protein binds to CHRNA4 protein binds to CHRNB2 protein mutant form binds to CHRNB2 protein mutant form binds to CHRNB2 protein mutant form] (PMID 39800138)
- imidacloprid binds to [NACHRALPHA1 protein co-treated with CHRNB2 protein] (PMID 10728888, 18824080)
- imidacloprid binds to [NACHRALPHA2 protein co-treated with CHRNB2 protein] (PMID 10728888, 16291090)
- imidacloprid binds to [NACHRALPHA3 protein co-treated with CHRNB2 protein] (PMID 10728888)
- imidacloprid results in increased activity of [NACHRA8 protein co-treated with CHRNB2 protein] (PMID 25459289)
- imidacloprid results in increased activity of [NACHRALPHA1 protein co-treated with CHRNB2 protein] (PMID 16981889, 19046356, 19849723)
- imidacloprid results in increased activity of [NACHRALPHA1 protein co-treated with NACHRALPHA2 protein co-treated with CHRNB2 protein] (PMID 19046356)
- imidacloprid results in increased activity of [NACHRALPHA2 protein co-treated with CHRNB2 protein] (PMID 19046356)
- [NACHRA8 protein co-treated with CHRNB2 protein] affects the susceptibility to imidacloprid (PMID 25613467)
- [azoxystrobin co-treated with 2-chloro-N-(4-chlorobiphenyl-2-yl)nicotinamide co-treated with Chlorpyrifos co-treated with Glyphosate co-treated with imidacloprid co-treated with Thiabendazole] results in increased expression of CIRBP mRNA (PMID 33854195)
- [azoxystrobin co-treated with 2-chloro-N-(4-chlorobiphenyl-2-yl)nicotinamide co-treated with Chlorpyrifos co-treated with Glyphosate co-treated with imidacloprid co-treated with Thiabendazole] results in increased expression of CLCF1 mRNA (PMID 33854195)
- [azoxystrobin co-treated with 2-chloro-N-(4-chlorobiphenyl-2-yl)nicotinamide co-treated with Chlorpyrifos co-treated with Glyphosate co-treated with imidacloprid co-treated with Thiabendazole] results in increased expression of CLEC2G mRNA (PMID 33854195)
- [azoxystrobin co-treated with 2-chloro-N-(4-chlorobiphenyl-2-yl)nicotinamide co-treated with Chlorpyrifos co-treated with Glyphosate co-treated with imidacloprid co-treated with Thiabendazole] results in decreased expression of CLU mRNA (PMID 33854195)
- [azoxystrobin co-treated with 2-chloro-N-(4-chlorobiphenyl-2-yl)nicotinamide co-treated with Chlorpyrifos co-treated with Glyphosate co-treated with imidacloprid co-treated with Thiabendazole] results in decreased expression of CNDP2 mRNA (PMID 33854195)
- [azoxystrobin co-treated with 2-chloro-N-(4-chlorobiphenyl-2-yl)nicotinamide co-treated with Chlorpyrifos co-treated with Glyphosate co-treated with imidacloprid co-treated with Thiabendazole] results in decreased expression of CPT2 mRNA (PMID 33854195)
- [azoxystrobin co-treated with 2-chloro-N-(4-chlorobiphenyl-2-yl)nicotinamide co-treated with Chlorpyrifos co-treated with Glyphosate co-treated with imidacloprid co-treated with Thiabendazole] results in decreased expression of CRY1 mRNA (PMID 33854195)
- [azoxystrobin co-treated with 2-chloro-N-(4-chlorobiphenyl-2-yl)nicotinamide co-treated with Chlorpyrifos co-treated with Glyphosate co-treated with imidacloprid co-treated with Thiabendazole] results in increased expression of CSPP1 mRNA (PMID 33854195)
- [azoxystrobin co-treated with 2-chloro-N-(4-chlorobiphenyl-2-yl)nicotinamide co-treated with Chlorpyrifos co-treated with Glyphosate co-treated with imidacloprid co-treated with Thiabendazole] results in increased expression of CSRNP1 mRNA (PMID 33854195)
- [azoxystrobin co-treated with 2-chloro-N-(4-chlorobiphenyl-2-yl)nicotinamide co-treated with Chlorpyrifos co-treated with Glyphosate co-treated with imidacloprid co-treated with Thiabendazole] results in decreased methylation of CTH gene (PMID 33854195)
- [azoxystrobin co-treated with 2-chloro-N-(4-chlorobiphenyl-2-yl)nicotinamide co-treated with Chlorpyrifos co-treated with Glyphosate co-treated with imidacloprid co-treated with Thiabendazole] results in increased expression of CTNNAL1 mRNA (PMID 33854195)
- [azoxystrobin co-treated with 2-chloro-N-(4-chlorobiphenyl-2-yl)nicotinamide co-treated with Chlorpyrifos co-treated with Glyphosate co-treated with imidacloprid co-treated with Thiabendazole] results in increased expression of CUX2 mRNA (PMID 33854195)
- Thymol inhibits the reaction [imidacloprid results in decreased expression of CYP11A1 mRNA] (PMID 34171690)
- Thymol inhibits the reaction [imidacloprid results in decreased expression of CYP17A1 mRNA] (PMID 34171690)
- Thymol inhibits the reaction [imidacloprid results in decreased expression of CYP19A1 mRNA] (PMID 34171690)
- [azoxystrobin co-treated with 2-chloro-N-(4-chlorobiphenyl-2-yl)nicotinamide co-treated with Chlorpyrifos co-treated with Glyphosate co-treated with imidacloprid co-treated with Thiabendazole] results in decreased expression of CYP2C22 mRNA (PMID 33854195)
- [azoxystrobin co-treated with 2-chloro-N-(4-chlorobiphenyl-2-yl)nicotinamide co-treated with Chlorpyrifos co-treated with Glyphosate co-treated with imidacloprid co-treated with Thiabendazole] results in decreased expression of CYP4A1 mRNA (PMID 33854195)
- [azoxystrobin co-treated with 2-chloro-N-(4-chlorobiphenyl-2-yl)nicotinamide co-treated with Chlorpyrifos co-treated with Glyphosate co-treated with imidacloprid co-treated with Thiabendazole] results in decreased expression of CYP4F1 mRNA (PMID 33854195)
- [azoxystrobin co-treated with 2-chloro-N-(4-chlorobiphenyl-2-yl)nicotinamide co-treated with Chlorpyrifos co-treated with Glyphosate co-treated with imidacloprid co-treated with Thiabendazole] results in increased expression of CYTIP mRNA (PMID 33854195)
- [azoxystrobin co-treated with 2-chloro-N-(4-chlorobiphenyl-2-yl)nicotinamide co-treated with Chlorpyrifos co-treated with Glyphosate co-treated with imidacloprid co-treated with Thiabendazole] results in increased expression of DBP mRNA (PMID 33854195)
- [azoxystrobin co-treated with 2-chloro-N-(4-chlorobiphenyl-2-yl)nicotinamide co-treated with Chlorpyrifos co-treated with Glyphosate co-treated with imidacloprid co-treated with Thiabendazole] results in increased expression of DCLRE1C mRNA (PMID 33854195)
- [azoxystrobin co-treated with 2-chloro-N-(4-chlorobiphenyl-2-yl)nicotinamide co-treated with Chlorpyrifos co-treated with Glyphosate co-treated with imidacloprid co-treated with Thiabendazole] results in increased expression of DDX20 mRNA (PMID 33854195)
- [azoxystrobin co-treated with 2-chloro-N-(4-chlorobiphenyl-2-yl)nicotinamide co-treated with Chlorpyrifos co-treated with Glyphosate co-treated with imidacloprid co-treated with Thiabendazole] results in increased expression of DDX5 mRNA (PMID 33854195)
- [azoxystrobin co-treated with 2-chloro-N-(4-chlorobiphenyl-2-yl)nicotinamide co-treated with Chlorpyrifos co-treated with Glyphosate co-treated with imidacloprid co-treated with Thiabendazole] results in increased expression of DFFB mRNA (PMID 33854195)
- [azoxystrobin co-treated with 2-chloro-N-(4-chlorobiphenyl-2-yl)nicotinamide co-treated with Chlorpyrifos co-treated with Glyphosate co-treated with imidacloprid co-treated with Thiabendazole] results in increased methylation of DLG2 gene (PMID 33854195)
- [azoxystrobin co-treated with 2-chloro-N-(4-chlorobiphenyl-2-yl)nicotinamide co-treated with Chlorpyrifos co-treated with Glyphosate co-treated with imidacloprid co-treated with Thiabendazole] results in increased expression of DLL1 mRNA (PMID 33854195)
- [azoxystrobin co-treated with 2-chloro-N-(4-chlorobiphenyl-2-yl)nicotinamide co-treated with Chlorpyrifos co-treated with Glyphosate co-treated with imidacloprid co-treated with Thiabendazole] results in increased methylation of DMRT3 gene (PMID 33854195)
- [azoxystrobin co-treated with 2-chloro-N-(4-chlorobiphenyl-2-yl)nicotinamide co-treated with Chlorpyrifos co-treated with Glyphosate co-treated with imidacloprid co-treated with Thiabendazole] results in decreased expression of DNAJB1 mRNA (PMID 33854195)
- [azoxystrobin co-treated with 2-chloro-N-(4-chlorobiphenyl-2-yl)nicotinamide co-treated with Chlorpyrifos co-treated with Glyphosate co-treated with imidacloprid co-treated with Thiabendazole] results in decreased expression of DNAJB9 mRNA (PMID 33854195)
- [azoxystrobin co-treated with 2-chloro-N-(4-chlorobiphenyl-2-yl)nicotinamide co-treated with Chlorpyrifos co-treated with Glyphosate co-treated with imidacloprid co-treated with Thiabendazole] results in decreased expression of DPP4 mRNA (PMID 33854195)
- [azoxystrobin co-treated with 2-chloro-N-(4-chlorobiphenyl-2-yl)nicotinamide co-treated with Chlorpyrifos co-treated with Glyphosate co-treated with imidacloprid co-treated with Thiabendazole] results in increased expression of DUSP1 mRNA (PMID 33854195)
- [azoxystrobin co-treated with 2-chloro-N-(4-chlorobiphenyl-2-yl)nicotinamide co-treated with Chlorpyrifos co-treated with Glyphosate co-treated with imidacloprid co-treated with Thiabendazole] results in increased methylation of DUSP5 gene (PMID 33854195)
- [azoxystrobin co-treated with 2-chloro-N-(4-chlorobiphenyl-2-yl)nicotinamide co-treated with Chlorpyrifos co-treated with Glyphosate co-treated with imidacloprid co-treated with Thiabendazole] results in increased expression of DUSP6 mRNA (PMID 33854195)
- [azoxystrobin co-treated with 2-chloro-N-(4-chlorobiphenyl-2-yl)nicotinamide co-treated with Chlorpyrifos co-treated with Glyphosate co-treated with imidacloprid co-treated with Thiabendazole] results in increased methylation of DZIP1L gene (PMID 33854195)
- [azoxystrobin co-treated with 2-chloro-N-(4-chlorobiphenyl-2-yl)nicotinamide co-treated with Chlorpyrifos co-treated with Glyphosate co-treated with imidacloprid co-treated with Thiabendazole] results in decreased expression of EMILIN1 mRNA (PMID 33854195)
- [azoxystrobin co-treated with 2-chloro-N-(4-chlorobiphenyl-2-yl)nicotinamide co-treated with Chlorpyrifos co-treated with Glyphosate co-treated with imidacloprid co-treated with Thiabendazole] results in decreased expression of ENPP3 mRNA (PMID 33854195)
